Metabolomic strategies and biochemical analysis of the effect of processed Rehmanniae radix extract on a blood-deficient rat model
Metabolomic strategies and biochemical analysis of the effect of processed Rehmanniae radix extract on a blood-deficient rat model. Yang-yang Wang, et al. BMC Complement Med Ther. 2022;22:89. PMC8957163, F7

The metabolic network response to PRR exposure. The dark biomarkers were detected in all treatment groups; the light green biomarkers represent the metabolites in the corresponding pathway
